Pathway figure: Androgen receptor pathway inhibitors and their mechanism of action
Paper: Cardiovascular risks and toxicity - the Achilles heel of androgen deprivation therapy in prostate cancer patients. Sakthivel Muniyan, et al. Biochim Biophys Acta Rev Cancer. ;1874(1):188383-188383. PMC7473503, F2
Automatic matches of the figure's words to Homo sapiens gene names (unchecked): HT, CYP17A1, AR
Automatic matches of the figure's words to Mus musculus gene names (unchecked): Ht, Cyp17a1, Ar

Caption: Testosterone, the major driver of prostate cell proliferation and survival, is synthesized by the testis under the control of LH, which is regulated by the hypothalamus/pituitary axis. De novo testosterone then reaches the prostate and is converted into more potent DHT form by the enzyme 5-α reductase. Either T or DHT forms a complex with AR, which then binds with an AR-specific DNA sequence and induces transcription of genes. Since 1941 various strategies were developed to inhibit the AR signaling axis in prostate cancer. A surgical procedure to remove the testis, to eliminate the source of T. The drugs which act on various organs are indicated in red. Part of the figure icons are obtained from Servier Medical Art (http://smart.servier.com), licensed under a Creative Common Attribution 3.0. (https://creativecommons.org/licenses/by/3.0/). The male urinary tract is simplified to show only urinary bladder and prostate. Abbreviations: Apa – apalutamide, AR – androgen receptor, CYP17A1 – cytochrome P450 family 17 subfamily A member 1, Dar - darolutamide, DHEA – dehydroepiandrosterone, DHT –dihydrotestosterone, Enz – enzalutamide, GnRH – gonadotropin-releasing hormone, LH – luteinizing hormone, PSA – prostate-specific antigen, and T – testosterone.
